One subsystem of OptFlux repository model iAbaylyiV4, a genome-scale metabolic model of Acinetobacter baylyi ADP1: 1 reaction and 1 gene.
The model file names no subsystems; reactions are grouped by the subsystem or pathway that their identifiers have in BiGG, VMH, KEGG or MetaCyc, so a group may be only a fragment of its pathway.

reaction | equation | compartment | EC | gene rule | PMID
diacetyl reductase | nad + acetoin <-> nadh + diacetyl | cytosol | - | ACIAD_RS04710 [ACIAD1022] | -

Subsystem: Butanoate metabolism